Relations of Homo sapiens ATP5MC1 in Comparative Toxicogenomics Database, through Pathway Commons
This database curates links between chemicals and genes. Its gene-to-gene pairs are inferred by rule, often only because both genes are linked to the same chemical, so the cited papers may not show a direct effect.

ATP5MC1 has its expression controlled by NOG [PMID 27188386].
ATP5MC1 has its state changed by AQP7 [PMID 11972053, 32406909]; AQP9 [PMID 11972053, 19341753, 32406909]; AS3MT [PMID 28537708, 32406909]; CTSL [PMID 23968587, 32406909]; GSTO1 [PMID 16930657, 32406909]; PNP [PMID 12928150, 19248796, 32406909]; SLCO1B1 [PMID 16479312, 32406909].
ATP5MC1 is affected by 2,3,7,8-tetrachlorodibenzodioxine [PMID 11489354, 17942748, 33387578]; 4,4'-sulfonyldiphenol [PMID 31601247]; Arsenic [PMID 18414638]; CGP 52608 [PMID 28238834]; Enterolactone [PMID 19167446]; Resveratrol [PMID 19167446]; arsenite(3-) [PMID 32406909]; atrazine [PMID 22378314]; benzo[a]pyrene [PMID 27901495]; bisphenol A [PMID 29275510, 30903817, 32145629, 34947998, 35598803]; cisplatin [PMID 21858171]; cobalt dichloride [PMID 19320972, 19376846, 22941251]; copper(II) sulfate [PMID 19549813]; coumestrol [PMID 19167446]; cyclosporin A [PMID 20106945, 22147139, 25562108]; dorsomorphin [PMID 27188386]; doxorubicin [PMID 29385562, 29803840]; ethyl methanesulfonate [PMID 23649840]; formaldehyde [PMID 23649840]; leflunomide [PMID 28988120, 29427785]; lipopolysaccharide [PMID 31059760]; methyl methanesulfonate [PMID 23649840]; paracetamol [PMID 25704631, 29067470, 31059760]; phenobarbital [PMID 19159669]; piroxicam [PMID 21858171].
ATP5MC1 is affected by potassium dichromate [PMID 11678601]; quercetin [PMID 21632981]; sodium arsenite [PMID 28595984, 29361514, 34032870]; sunitinib [PMID 31533062]; thapsigargin [PMID 22378314]; tunicamycin [PMID 22378314]; urethane [PMID 28818685]; valproic acid [PMID 23179753, 25192806, 25979313, 26272509, 27188386, 28001369].
ATP5MC1 is in a complex with G3BP1; RORA.